Type: protein
Organism: Homo sapiens

Curated causal relations that act on it:
- ATM (Serine-protein kinase ATM) up-regulates [this protein] by phosphorylation.
  Evidence (PMID 21763684; Homo sapiens): E3 ubiquitin ligase, a heterodimeric complex of the ringfinger rfn20/rfn40 is phosphorylated by atm.
- ATM (Serine-protein kinase ATM) up-regulates the activity of [this protein] by phosphorylation at Ser172 (SSSEEMEsQLQERVE).
  Evidence (PMID 21362549; Homo sapiens, HEK-293 cell): ATM-Mediated Phosphorylation of [this protein] and RNF40 in Response to DNA Damage and Its Requirement for Damage-Induced H2B Monoubiquitylation
- Ub:E2 (complex: E2 conjugating enzyme, Ubiquitin) up-regulates the activity of [this protein] by ubiquitination.
  Evidence (PMID 34199813; Homo sapiens): The ubiquitination process is mediated sequentially by three classes of enzymes consisting of a Ub-activating enzyme E1, a Ub-conjugating enzyme E2, and a Ub ligase E3. Ub is first activated by E1 in an adenosine 5′-triphosphate (ATP)-dependent manner t

Regulated entity: RNF20
Identifier: Q5VTR2
Protein name: E3 ubiquitin-protein ligase BRE1A